EC 2.4.1.10: levansucrase (BRENDA) (part 1 of 8)
Reaction: Sucrose + [6)-beta-D-fructofuranosyl-(2->]n alpha-D-glucopyranoside = D-glucose + [6)-beta-D-fructofuranosyl-(2->]n+1 alpha-D-glucopyranoside
Class: Transferases > Glycosyltransferases > Hexosyltransferases
Synonyms: (2,6)-beta-D-fructan:D-glucose 6-fructosyltransferase, 6-SFT, 6G-FFT2, beta-2,6-fructan: D-glucose-1-fructosyltransferase, beta-2,6-fructan:D-glucose 1-fructosyltransferase, beta-2,6-fructosyltransferase, endolevanase, fructosyltransferase, sucrose 6-, FTF, Lev, LEV-Y, levanase-sucrase, levansucrase, LevB1, LevJ, LevU, Lsc, Lsc-3, Lsc2, Lsc3, LscA, LSD, LsdA, LvnS, m1ft, M1FT protein, SacB, sucrose 6-fructosyltransferase, sucrose:2,6-beta-D-fructan:6-beta-D-fructosyltransferase, sucrose:fructan 6-fructosyltransferase, type 1 levansucrase
MetaCyc pathways: fructan biosynthesis; sucrose degradation III (sucrose invertase); sucrose degradation V (sucrose alpha-glucosidase)
KEGG pathways: Biosynthesis of secondary metabolites; Galactose metabolism; Starch and sucrose metabolism

Protein in Bacillus subtilis: studied in [Chambert 1990, Chambert 1974, Yamamoto 1985, LeBrun 1980, Mäntsälä 1982, Hettwer 1995, Euzenat 1998, Leloup 1999, Park 2005, Abdel-Fattah 2005, Daguer 2005, Szwengiel 2007, Ortiz-Soto 2009, Li 2015a, Visnapuu 2015, Porras-Dominguez 2017, Ruiz-Aceituno 2017, Salama 2019]; BS5C4 constitutive strain [Berthou 1974]; mutant strain QB2010 [Fouet 1984]; var. saccharolyticus [Tanaka 1978, Tanaka 1979]; sacB mutant strain QB252 [Chambert 1991]; sacB (P05655) (NCIMB 11871) [Seibel 2006]; sacB (P05655) [van Hijum 2006, Porras-Dominguez 2015, Ortiz-Soto 2019]; sacB (P05655) (expression in Escherichia coli DH5alpha) [Meng 2008]; sacB (P05655) (expression in Escherichia coli) [Ortiz-Soto 2008]; NRC33a [Esawy 2008]
Reaction and mechanism in Bacillus subtilis: sucrose + [6)-beta-D-fructofuranosyl-(2->]n alpha-D-glucopyranoside = D-glucose + [6)-beta-D-fructofuranosyl-(2->]n+1 alpha-D-glucopyranoside (ping-pong mechanism) [Chambert 1974]; sucrose + [6)-beta-D-fructofuranosyl-(2->]n alpha-D-glucopyranoside = D-glucose + [6)-beta-D-fructofuranosyl-(2->]n+1 alpha-D-glucopyranoside (mechanism) [Yamamoto 1985]; sucrose + [6)-beta-D-fructofuranosyl-(2->]n alpha-D-glucopyranoside = D-glucose + [6)-beta-D-fructofuranosyl-(2->]n+1 alpha-D-glucopyranoside reaction kinetics are dependent on sucrose concentration [Euzenat 1998]
Natural substrates and products in Bacillus subtilis: sucrose + (2,6-beta-D-fructosyl)n -> glucose + (2,6-beta-D-fructosyl)n+1 (activity is affected by sacU mutation) [Mäntsälä 1982]; sucrose + (2,6-beta-D-fructosyl)n -> D-glucose + (2,6-beta-D-fructosyl)n+1 [Meng 2008]; 2 sucrose -> D-glucose + beta-D-fructofuranosyl-(2,6)-beta-D-fructofuranosyl-(2,1)-alpha-D-glucopyranoside [Ortiz-Soto 2009]; levansucrase catalyzes the synthesis of levan from sucrose, but it may also transfer the fructosyl moiety from sucrose to acceptor molecules included in the reaction medium [Ortiz-Soto 2009]; levansucrase catalyzes three distinct reactions depending on the fructosyl acceptor molecule, including polymerization, transfructosylation, and hydrolysis. Wide substrate specificity of levansucrase toward monosaccharides, disaccharides, and aromatic and alkyl alcohols, producing diverse sucrose analogues, hetero-oligosaccharides (especially lactosucrose), and fructosides, overview [Li 2015a]; levan synthesis from sucrose, structure analysis by NMR spectrometry, overview. Levan size analysis by gel filtration. As sucrose concentration increases, the average molecular weight of the low dextran distribution decreases, at 4°C compared to 37°C, the low molecular weight distribution region increases in size at any given substrate concentration, and a maximum of 20.64 kDa is obtained at 200 g/l [Porras-Dominguez 2015]; sucrose + [beta-D-fructofuranosyl-(2->6)]n alpha-D-glucopyranoside -> D-glucose + [beta-D-fructofuranosyl-(2->6)]n+1 alpha-D-glucopyranoside [Ortiz-Soto 2019, Salama 2019]
Substrates and products in Bacillus subtilis: sucrose + (2,6-beta-D-fructosyl)n -> glucose + (2,6-beta-D-fructosyl)n+1 [Chambert 1990, Yamamoto 1985, Fouet 1984, LeBrun 1980, Tanaka 1978, Tanaka 1979, Mäntsälä 1982, Leloup 1999]; sucrose + (2,6-beta-D-fructosyl)n <=> glucose + (2,6-beta-D-fructosyl)n+1 [Chambert 1974, Berthou 1974, Hettwer 1995]; raffinose + (2,6-beta-D-fructosyl)n -> galactose + (2,6-beta-D-fructosyl)n+1 (product: the levan synthesized on raffinose contains one mol of galactosylglucose per mol as one of the 2 terminal glycosyl moieties) [Yamamoto 1985]; sucrose + inulin -> ? [Tanaka 1979]; sucrose + triisopropylbenzenesulfonyllevan -> ? [Tanaka 1979]; sucrose + (2,6-beta-D-fructosyl)n <=> glucose + (2,6-beta-D-fructosyl)n+1 (polymerase and hydrolase activity can be separately modulated by site-directed mutagenesis) [Chambert 1991]; sucrose + H2O -> D-glucose + D-fructose (hydrolysis) [Chambert 1991]; sucrose + (2,6-beta-D-fructosyl)n reaction kinetics are dependent on sucrose concentration; products: glucose + (2,6-beta-D-fructosyl)n+1 [Euzenat 1998]; sucrose + lactose -> lactosucrose (Bacillus subtilis is the most effective producer of lactofructose) [Park 2005]; sucrose + cellobiose -> beta-D-glucopyranosyl-(1,4)-alpha-D-glucopyranosyl-(1,2)-beta-D-fructofuranoside + D-glucose [Seibel 2006]; sucrose + D-fucose -> beta-D-fructofuranosyl-alpha-D-fucopyranoside + D-glucose [Seibel 2006]; sucrose + D-galactose -> beta-D-fructofuranosyl-alpha-D-galactopyranoside + D-glucose [Seibel 2006]; sucrose + D-xylose -> beta-D-fructofuranosyl-alpha-D-xylopyranoside + D-glucose [Seibel 2006]; sucrose + isomaltose -> isomaltosyl-fructose + D-glucose [Seibel 2006]; sucrose + L-galactose -> beta-D-fructofuranosyl-beta-L-galactopyranoside + D-glucose [Seibel 2006]; sucrose + L-glucose -> beta-D-fructofuranosyl-beta-L-glucopyranoside + D-glucose [Seibel 2006]; sucrose + L-xylose -> beta-D-fructofuranosyl-beta-L-xylopyranoside + D-glucose [Seibel 2006]; sucrose + lactose -> beta-D-galactopyranosyl-(1,4)-alpha-D-glucopyranosyl-(1,2)-beta-D-fructofuranoside + D-glucose [Seibel 2006]; sucrose + maltose -> erlose + D-glucose [Seibel 2006]; sucrose + melibiose -> raffinose + D-glucose [Seibel 2006]; D-raffinose -> D-fructose + melibiose [Meng 2008]; sucrose + (2,6-beta-D-fructosyl)n reduction of glucose by yeasts (Candida cacaoi DSM 2226), introduced into a dialysing membrane, situated in the reaction medium, and the presence of Mn2+ results in an increase of levan synthesis efficiency to 64%; products: D-glucose + (2,6-beta-D-fructosyl)n+1 [Szwengiel 2007]
Substrates and products in Bacillus subtilis: mutant enzymes Y429N and R433A no longer produce levan but exclusively oligosaccharides [Ortiz-Soto 2008]; sucrose + D-maltose -> ? [Ortiz-Soto 2008]; sucrose + D-xylose -> beta-D-fructofuranosyl-beta-D-xylopyranoside + D-glucose [Ortiz-Soto 2008]; sucrose + levan -> ? (mutant enzymes H243L and S164A synthesize either high or low levan molecular weight) [Ortiz-Soto 2008]; levansucrase catalyzes the synthesis of levan from sucrose, but it may also transfer the fructosyl moiety from sucrose to acceptor molecules. The wild-type enzyme synthesizes levan with molecular weight bimodal distribution, while the mutants R360K and Y429N synthesize only oligosaccharides, substrate specificities, overview [Ortiz-Soto 2009]; sucrose + D-xylose -> D-glucose + beta-D-fructofuranosyl-(2,1)-alpha-D-xylopyranoside (product: NMR product analysis) [Ortiz-Soto 2009]; levansucrase catalyzes three distinct reactions depending on the fructosyl acceptor molecule: polymerization (using the growing fructan chain as an acceptor), transfructosylation (using monosaccharides, disaccharides, or oligosaccharides as acceptors), and hydrolysis (using water as an acceptor), overview [Li 2015a]; measurement of sucrose hydrolysis, releasing D-glucose and D-fructose. As the reaction proceeds, SacB becomes less hydrolytic while transferase becomes preponderant to reach up to 80% at the end of the reaction [Porras-Dominguez 2015]; 2 sucrose -> 6-kestose + D-glucose [Visnapuu 2015]; levan synthesis, the first reaction of levan synthesis is formation of 6-kestose from two molecules of sucrose, one acting as a fructosyl donor and the other as an acceptor. 6-Kestose is further extended through numerous transfructosylation reactions [Visnapuu 2015]; sucrose + sucrose -> 6-kestose + levanbiose + blastose + 1-kestose + ? [Porras-Dominguez 2017]; sucrose + H2O -> D-glucose + D-fructose [Ortiz-Soto 2019]; sucrose + sucrose -> 1-kestose + 6-kestose + neo-kestose + ? [Ortiz-Soto 2019]; sucrose + isomaltose -> D-glucose + theanderose [Ruiz-Aceituno 2017]; sucrose + sucrose -> D-glucose + levan [Salama 2019]
Metals and ions in Bacillus subtilis: Ca2+ (dependent on for tertiary structure, can partially be replaced by Sr2+, not Mg2+, Sr2+, Ba2+, and Mn2+) [Chambert 1990]; Fe3+ (dependent on for tertiary structure, can partially be replaced by Sr2+, not Mg2+, Ba2+, and Mn2+) [Chambert 1990]; Mn2+ The transferase activity of levansucrase in the reaction mixture supplemented with Mn2+ is 100% higher than the enzyme activity in medium without metal ions, the hydrolytic activity of the levansucrase is lowered by 80% [Szwengiel 2007]; MnCl2 22% activation of the immobilized enzyme at 0.1 mM, 30% activation at 0.1 mM of the free enzyme [Esawy 2008]
Activators (+) in Bacillus subtilis: levan (accelerates the rate of polymerization of levan, effective only under conditions of low ionic strength) [Tanaka 1979]; fructose slight activation [Euzenat 1998]; levan (1.4fold increase in Vmax of wild-type in the presence of 15 g/l of levan is observed) [Ortiz-Soto 2008]; levan (3.7fold increase in Vmax of S164A in the presence of 15 g/l of levan is observed) [Ortiz-Soto 2008]; levan has no effect on Y429N, a mutant that has lost the fructan-synthesizing activity [Ortiz-Soto 2008]
Inhibitors (-) in Bacillus subtilis: high ionic strength (suppresses transfer of fructosyl residues, especially in synthesis of high molecular weight levan, suppresses hydrolysis of levan, effect occurs with almost the same degree in hydrolysis of both low and high molecular weight levans) [Yamamoto 1985]; high ionic strength (under conditions of high ionic strength, only levan with an average degree of polymerization of 120 is synthesized with a reasonable yield) [Tanaka 1979]; dithiothreitol (complete inhibition at 1 mM) [Mäntsälä 1982]; D-glucose [Hettwer 1995, Euzenat 1998]; D-glucose D-glucose acts as an inhibitor of the transfructosylation reaction, the decrease of glucose concentration by yeast in the medium by 16-19% results in the increased degree of levan polymerisation (by 6 to 9%) and efficiency of levan synthesis (by 9 to 11%) [Szwengiel 2007]; AgCl immobilized enzyme: 38% inhibition at 0.1 mM, 67% inhibition at 1 mM, complete inhibition at 10 mM. Free enzyme: 49% inhibition at 0.1 mM, 71% inhibition at 1 mM, 95% inhibition at 10 mM [Esawy 2008]; CuSO4 immobilized enzyme: 25% inhibition at 0.1 mM, 37% inhibition at 1 mM, 65% inhibition at 10 mM. Free enzyme: 30% inhibition at 0.1 mM, 42% inhibition at 1 mM, 79% inhibition at 10 mM [Esawy 2008]; FeCl3 immobilized enzyme: 8% inhibition at 0.1 mM, 21% inhibition at 1 mM, 35% inhibition at 10 mM. Free enzyme: 13% inhibition at 0.1 mM, 29% inhibition at 1 mM, 40% inhibition at 10 mM [Esawy 2008]; HgCl2 immobilized enzyme: 54% inhibition at 0.1 mM, 61% inhibition at 1 mM, 79% inhibition at 10 mM. Free enzyme: 61% inhibition at 0.1 mM, 75% inhibition at 1 mM, 91% inhibition at 10 mM [Esawy 2008]; MgSO4 11% inhibition of the immobilized enzyme at 10 mM, 21% inhibition of the free enzyme at 10 mM [Esawy 2008]; no inhibition by EDTA at 0.1-10 mM [Esawy 2008]; NaCl immobilized enzyme: 20% inhibition at 0.1 mM, 29% inhibition at 1 mM, 50% inhibition at 10 mM. Free enzyme: 26% inhibition at 0.1 mM, 40% inhibition at 1 mM, 55% inhibition at 10 mM [Esawy 2008]; SDS immobilized enzyme: 11% inhibition at 0.1 mM, 21% inhibition at 1 mM, 48% inhibition at 10 mM. Free enzyme: 14% inhibition at 0.1 mM, 27% inhibition at 1 mM, 52% inhibition at 10 mM [Esawy 2008]; Al3+ (37.9% residual activity at 0.02 mM) [Salama 2019]; Ca2+ (46.1% residual activity at 0.02 mM) [Salama 2019]; Cr3+ (42.4% residual activity at 0.02 mM) [Salama 2019]; Cu2+ (52.2% residual activity at 0.02 mM) [Salama 2019]; EDTA (41.8% residual activity at 0.02 mM) [Salama 2019]
Inhibitors (-) in Bacillus subtilis: K+ (49.1% residual activity at 0.02 mM) [Salama 2019]; Mg2+ (45.4% residual activity at 0.02 mM) [Salama 2019]; Na+ (54.5% residual activity at 0.02 mM) [Salama 2019]; Zn2+ (33.9% residual activity at 0.02 mM) [Salama 2019]
KM in Bacillus subtilis: 14 mM for sucrose [Mäntsälä 1982]; 40 mM for sucrose (sucrose hydrolysis, wild-type) [Chambert 1991]; 110 mM for sucrose (sucrose hydrolysis, mutant R331K) [Chambert 1991]; 120 mM for sucrose (sucrose hydrolysis, mutant R331H) [Chambert 1991]; 180 mM for sucrose (sucrose hydrolysis, mutants R331L and R331S) [Chambert 1991]; mutant enzyme S164K is inactive [Ortiz-Soto 2008]; mutants A344P and F414W have the same behavior like the wild-type [Ortiz-Soto 2008]; 2.5 mM for sucrose (mutant enzyme S164A, 0.5 U/ml of enzyme activity at 37°C and pH 6.0) [Ortiz-Soto 2008]; 7.4 mM for sucrose (mutant enzyme I341V, 0.5 U/ml of enzyme activity at 37°C and pH 6.0) [Ortiz-Soto 2008]; 8 mM for sucrose (wild-type, 0.5 U/ml of enzyme activity at 37°C and pH 6.0) [Ortiz-Soto 2008]; 10.5 mM for sucrose (mutant enzyme H243L, 0.5 U/ml of enzyme activity at 37°C and pH 6.0) [Ortiz-Soto 2008]; 29.3 mM for sucrose (mutant enzyme R433A, 0.5 U/ml of enzyme activity at 37°C and pH 6.0) [Ortiz-Soto 2008]; 30 mM for sucrose (mutant enzyme R369K, 0.5 U/ml of enzyme activity at 37°C and pH 6.0) [Ortiz-Soto 2008]; 154 mM for sucrose (mutant enzyme R360S, 0.5 U/ml of enzyme activity at 37°C and pH 6.0) [Ortiz-Soto 2008]; 297.3 mM for sucrose (mutant enzyme G361F, 0.5 U/ml of enzyme activity at 37°C and pH 6.0) [Ortiz-Soto 2008]; 319.4 mM for sucrose (mutant enzyme Y429N, 0.5 U/ml of enzyme activity at 37°C and pH 6.0) [Ortiz-Soto 2008]; Michaelis-Menten kinetics [Porras-Dominguez 2015]
kcat in Bacillus subtilis: 0.0267 s-1 for sucrose (sucrose hydrolysis, mutant R331S) [Chambert 1991]; 0.117 s-1 for sucrose (sucrose hydrolysis, mutant R331L) [Chambert 1991]; 0.367 s-1 for sucrose (sucrose hydrolysis, mutant R331H) [Chambert 1991]; 0.583 s-1 for sucrose (sucrose hydrolysis, wild-type) [Chambert 1991]; 1.47 s-1 for sucrose (sucrose hydrolysis, mutant R331K) [Chambert 1991]; mutants A344P and F414W have the same behavior like the wild-type [Ortiz-Soto 2008]; 6.3 s-1 for sucrose (mutant enzyme Y429N) [Ortiz-Soto 2008]; 6.4 s-1 for sucrose (mutant enzyme S164A) [Ortiz-Soto 2008]; 13.5 s-1 for sucrose (mutant enzyme R360S) [Ortiz-Soto 2008]; 57.4 s-1 for sucrose (mutant enzyme G361F) [Ortiz-Soto 2008]; 87.5 s-1 for sucrose (mutant enzyme R433A) [Ortiz-Soto 2008]; 141.5 s-1 for sucrose (mutant enzyme H243L) [Ortiz-Soto 2008]; 164.6 s-1 for sucrose (wild-type enzyme) [Ortiz-Soto 2008]; 166.3 s-1 for sucrose (mutant enzyme I341V) [Ortiz-Soto 2008]; 170.2 s-1 for sucrose (mutant enzyme R369K) [Ortiz-Soto 2008]; 108 s-1 for sucrose (levansucrase-endolevanase fusion enzyme, pH and temperature not specified in the publication) [Porras-Dominguez 2017]; 164 s-1 for sucrose (levansucrase, pH and temperature not specified in the publication) [Porras-Dominguez 2017]
Specific activity in Bacillus subtilis: reaction kinetics [Chambert 1974]; 203 µmol/min/mg (purified enzyme) [Mäntsälä 1982]
Function in Bacillus subtilis: metabolism (the enzyme is a key biocatalyst in the synthesis of levan and levan-type fructooligosaccharides) [Li 2015a]; physiological function (transfructosylation reaction is an important method for producing lactosucrose, in which sucrose and lactose serve as the fructosyl donor and acceptor, respectively) [Li 2015a]; physiological function (in addition to fructooligosaccharides, levansucrases produce polymeric levan, degree of polymerization of which can be very high) [Visnapuu 2015]
Localisation in Bacillus subtilis: extracellular [Chambert 1974, Berthou 1974, Fouet 1984, Mäntsälä 1982, Hettwer 1995, Leloup 1999, Abdel-Fattah 2005, Meng 2008, Li 2015a, Visnapuu 2015, Ortiz-Soto 2019]; membrane (associated) [Mäntsälä 1982]
Source tissue in Bacillus subtilis: culture supernatant ethanol precipitation [Szwengiel 2007]
Variants in Bacillus subtilis: H331R (invers directed mutation of natural point mutation R331H to H331R restores the wild-type enzyme properties) [Chambert 1991]; R331H (natural point mutation, low polymerase activity, invers mutation H331R restores the wild-type enzyme properties) [Chambert 1991]; R331K (site-directed mutagenesis, loss of ability to perform the whole production of levan from sucrose, only capable to perform the first reaction step, the formation of the trisaccharide kestose, higher kcat than the wild-type for sucrose hydrolysis) [Chambert 1991]; R331L (site-directed mutagenesis, loss of ability to perform the whole production of levan from sucrose, only capable to perform the first reaction step, the formation of the trisaccharide kestose, reduced fructosyl-enzyme intermediate formation) [Chambert 1991]; R331S (site-directed mutagenesis, loss of ability to perform the whole production of levan from sucrose, only capable to perform the first reaction step, the formation of the trisaccharide kestose, reduced fructosyl-enzyme intermediate formation) [Chambert 1991]; R331K (mutant enzyme loses the ability to synthesize levan and is only able to produce the trisaccharide kestose) [van Hijum 2006]; R331L (mutant enzyme loses the ability to synthesize levan and is only able to produce the trisaccharide kestose) [van Hijum 2006]; R331S (mutant enzyme loses the ability to synthesize levan and is only able to produce the trisaccharide kestose) [van Hijum 2006]; D247A (single site mutant, substitutions have little effect on the active site geometry, catalytically inactive) [Meng 2008]; D86A (single site mutant, substitutions have little effect on the active site geometry, catalytically inactive) [Meng 2008]; E342A (single site mutant, catalytically inactive, the E342A mutant reveals conformational flexibility of functionally relevant side chains in the vicinity of the general acid Glu342, including Arg360, a residue required for levan polymerisation) [Meng 2008]; A344P (site directed mutagenesis, same behavior like the wild-type) [Ortiz-Soto 2008]; F414W (site directed mutagenesis, same behavior like the wild-type) [Ortiz-Soto 2008]; G361F (site-directed mutagenesis, less stable than the wild-type, synthesizes mainly oligosaccharides, still catalyzes the synthesis of low amounts of polymer, pH-optimum 6, affinity for sucrose is reduced, shift of reaction specificity (hydrolysis/transfer)) [Ortiz-Soto 2008]; H243L (site-directed mutagenesis, less stable than the wild-type, pH-optimum 6, shift of reaction specificity (hydrolysis/transfer)) [Ortiz-Soto 2008]
Variants in Bacillus subtilis: I341V (site-directed mutagenesis, pH-optimum 6) [Ortiz-Soto 2008]; R360K (site-directed mutagenesis, pH-optimum 6, affinity for sucrose is reduced, shift of reaction specificity (hydrolysis/transfer)) [Ortiz-Soto 2008]; R360S (site-directed mutagenesis, pH-optimum 6, decrease in activity, affinity for sucrose is reduced, shift of reaction specificity (hydrolysis/transfer)) [Ortiz-Soto 2008]; R433A (site-directed mutagenesis, synthesizes only oligosaccharides, pH-optimum 6-7, affinity for sucrose is reduced, shift of reaction specificity (hydrolysis/transfer)) [Ortiz-Soto 2008]; S164A (site-directed mutagenesis, S164A is catalytically important, as it maintains the nucleophile in an appropriate position regarding the sucrose molecule. S164A results in a 12fold more stable and less hydrolytic enzyme than the wild-type, with a half-life of 628.0 (+51.0) min, pH-optimum 6, decrease in activity, slightly higher affinity for sucrose) [Ortiz-Soto 2008]; S164K (inactive) [Ortiz-Soto 2008]; Y429 (site-directed mutagenesis, Y429 plays an indirect but important role in catalysis and acceptor specificity, as this is a key residue coordinating the sucrose position in the levansucrase binding pocket through a complex water network) [Ortiz-Soto 2008]; Y429A (site-directed mutagenesis) [Ortiz-Soto 2008]; Y429N (site-directed mutagenesis, synthesizes only oligosaccharides, pH-optimum 5-6, decrease in activity, affinity for sucrose is reduced, shift of reaction specificity (hydrolysis/transfer)) [Ortiz-Soto 2008]; covalent immobilization of recombinant purified wild-type and mutant enzymes by glutaraldehyde to give cross-linked enzyme aggregates, CLEAs. Usage of 60% ammonium sulfate, 0.2% glutaraldehyde and 4 mg protein/ml. All CLEAs show higher thermal stability than corresponding soluble enzymes, but in the long term, the operational stability is affected by levan synthesis [Ortiz-Soto 2009]; R360K (the immobilized mutant enzyme shows increased activity and is improved for fructosyl-xyloside synthesis compared to the wild-type enzyme) [Ortiz-Soto 2009]; Y429N (the immobilized mutant enzyme shows increased activity and is improved for fructosyl-xyloside synthesis compared to the wild-type enzyme) [Ortiz-Soto 2009]; partially purified enzyme immobilization on Ca-alginate beads, or entrapment in agar and agarose, or crosslinking on chitosan by glutaraldehyde, activity of the immobilized enzyme is relatively lower than the activity of the free enzyme. The immobilized levansucrase shows a slight increase in activity compared with the free enzyme above 35°C. The activation energies are 6.62 and 9.27 kcal/mol for free and immobilized enzyme, respectively. The immobilized enzyme shows an increased thermal stability and reduced deactivation energy, as well as increased pH stability at acidic pH [Esawy 2008]
Variants in Bacillus subtilis: D247A (inactive) [Ortiz-Soto 2019]; D86A (inactive) [Ortiz-Soto 2019]; E342A (inactive) [Ortiz-Soto 2019]; H243L (the mutant shows 2fold decrease in catalytic efficiency compared to the wild type enzyme) [Ortiz-Soto 2019]; I341V (the mutant shows wild type catalytic efficiency) [Ortiz-Soto 2019]; N242H (the mutant shows 31fold decrease in catalytic efficiency compared to the wild type enzyme) [Ortiz-Soto 2019]; R360H (the mutant shows 5fold decrease in catalytic efficiency compared to the wild type enzyme. The mutant still can produce levan, but has 60% less transfructosylation activity) [Ortiz-Soto 2019]; R360K (the mutant shows 1-4fold decrease in catalytic efficiency compared to the wild type enzyme) [Ortiz-Soto 2019]; R360S (the mutant shows 98-226fold decrease in catalytic efficiency compared to the wild type enzyme) [Ortiz-Soto 2019]; S164A (the mutant shows 8fold decrease in catalytic efficiency compared to the wild type enzyme) [Ortiz-Soto 2019]; Y429N (the mutant shows 1015fold decrease in catalytic efficiency compared to the wild type enzyme) [Ortiz-Soto 2019]
Subunits in Bacillus subtilis: x * 50000, recombinant enzyme, SDS-PAGE [Fouet 1984]; monomer (1 * 52000, extracellular and membrane-associated form, SDS-PAGE) [Mäntsälä 1982]; x * 50000, SDS-PAGE [Seibel 2006]; x * 14000, SDS-PAGE [Salama 2019]
Molecular weight in Bacillus subtilis: 50000 Da (x * 50000, recombinant enzyme, SDS-PAGE) [Fouet 1984]; 20000 Da (gel filtration) [Tanaka 1978]; amino acid composition [Mäntsälä 1982]; 50000-52000 Da (extracellular and membrane-associated enzyme forms, SDS-PAGE, gel filtration) [Mäntsälä 1982]; 52000 Da (1 * 52000, extracellular and membrane-associated form, SDS-PAGE) [Mäntsälä 1982]; amino acid N-terminal sequence alignment [Hettwer 1995]; 50000 Da (x * 50000, SDS-PAGE) [Seibel 2006]
pH optimum in Bacillus subtilis: 5.5 [Chambert 1990]; 6 (assay at) [Chambert 1974, Porras-Dominguez 2015]; 7 (assay at) [Yamamoto 1985, Tanaka 1978, Tanaka 1979]; 6 (hydrolysis of sucrose to glucose and fructose) [Tanaka 1978]; 5.6-6 [Mäntsälä 1982]; 6 [Hettwer 1995]; 8.2 [Salama 2019]
pH range in Bacillus subtilis: 4.2-9.2 (26% and 18% decrease in levansucrase activity is noticed at pH 4.2 and 9.2, respectively) [Salama 2019]
Temperature optimum in Bacillus subtilis: 22 °C (assay at) [Chambert 1974]; 30 °C (assay at) [Yamamoto 1985, Tanaka 1978, Tanaka 1979]; at 0°C the enzyme is more productive over a period of 10 h, but the enzyme activity is higher at 37°C [Tanaka 1978]; at 0°C the enzyme is more productive over a peroid of 10 h, but the enzyme activity is higher at 37°C [Tanaka 1978]; 37 °C (at 0°C the enzyme is more productive over a peroid of 10 h, but the enzyme activity is higher at 37°C) [Tanaka 1978]; 25 °C (assay at) [Mäntsälä 1982]; 30 °C (conversion of fructose to levan) [Abdel-Fattah 2005]; 30 free and immobilized enzymes [Esawy 2008]; 37 °C (assay at) [Porras-Dominguez 2015]; 40 °C [Salama 2019]
Temperature range in Bacillus subtilis: 30-40 °C (30°C: maximal activity, 40°C: 21% of maximal activity) [Abdel-Fattah 2005]; 37-55 °C (the enzyme is active between 37 and 55°C) [Salama 2019]
pH stability in Bacillus subtilis: 5.5 (maximal stability) [Chambert 1990]; 3.5-7.5 (4°C, stable) [Tanaka 1978]; 4.2-9.2 (the enzyme is stable at pH 5.2-9.2. At pH 4.2 the activity decreases gradually to 85% after 2 h) [Salama 2019]
Thermal stability in Bacillus subtilis: 45 °C (15 min, pH 7.0, loss of activity) [Tanaka 1978]; 50 °C (t1/2: 4 min) [Mäntsälä 1982]; mutants A344P and F414W have the same behavior like the wild-type [Ortiz-Soto 2008]; 40 °C (t1/2: 16.0 min mutant enzym R433A, stability is determined following the loss of activity after incubation of 1 mg/ml of protein) [Ortiz-Soto 2008]; 40 °C (t1/2: 17.21 min mutant enzym R360S, stability is determined following the loss of activity after incubation of 1 mg/ml of protein) [Ortiz-Soto 2008]; 40 °C (t1/2: 31.4 min mutant enzym I341V, stability is determined following the loss of activity after incubation of 1 mg/ml of protein) [Ortiz-Soto 2008]; 40 °C (t1/2: 42.11 min mutant enzym R360K, stability is determined following the loss of activity after incubation of 1 mg/ml of protein) [Ortiz-Soto 2008]; 40 °C (t1/2: 47.04 min mutant enzym Y429N, stability is determined following the loss of activity after incubation of 1 mg/ml of protein) [Ortiz-Soto 2008]; 40 °C (t1/2: 52.0 min wild-type, stability is determined following the loss of activity after incubation of 1 mg/ml of protein) [Ortiz-Soto 2008]; 40 °C (t1/2: 628.0 min mutant enzym S164A, stability is determined following the loss of activity after incubation of 1 mg/ml of protein) [Ortiz-Soto 2008]; 40 °C (t1/2: 7.9 min mutant enzym H243L, stability is determined following the loss of activity after incubation of 1 mg/ml of protein) [Ortiz-Soto 2008]; 40 °C (t1/2: less than 1min mutant enzym G361F, stability is determined following the loss of activity after incubation of 1 mg/ml of protein) [Ortiz-Soto 2008]; 35-50 °C (the enzyme is stable at temperatures (35°C and 37°C) in all incubation periods. A decrease in the enzyme activity is noticed at 40°C and 45°C after 2 h 12% and 19%, respectively. At 50°C there is about 40% loss in activity after 2 h) [Salama 2019]
Stability in Bacillus subtilis: enzyme possesses a tertiary structure wholly dependent on the presence of Fe3+ or Ca2+ [Chambert 1990]; levansucrase shows high stability during 140 h synthesis at 37°C [Szwengiel 2007]
Crystal structure in Bacillus subtilis: 3 different crystal types I, II and III, 3 methods for crystallization of the protein from NaH2PO4, 0.2 M, pH 4.3, structure analysis, overview [Berthou 1974]; crystallization by precipitation with ethanol and ammonium sulfate and dialysis against distilled water or from 20 mM phosphate buffer, pH 5.0, + 0.5 mM ammonium sulfate and 5% v/v 2-methyl-2,4-pentanediol, multiple isomorphous replacements with 3 heavy atom derivatives for x-ray tertiary structure analysis [LeBrun 1980]; crystal structures of the inactive single site mutants D86A, D247A and E342A of Bacillus subtilis levansucrase and from the sucrose- and raffinose-bound complexes of the E342A mutant, minimal structural consequences of the D247A, D86A mutations [Meng 2008]; mutant enzyme S164A, 12 days of micro-dialysis of the purified protein (8 g/l) against deionized water, PDB accession code 2VDT [Ortiz-Soto 2008]
Cloning in Bacillus subtilis: gene sacB, expressed in Escherichia coli strain SK1592, precursor form [Fouet 1984]; gene sacB from mutant strain QB252, DNA sequencing reveals an amino acid exchange R331H, expression of mutants in Escherichia coli strain XL-1 B [Chambert 1991]; gene sacB, overexpression in Bacillus subtilis mutant degU32(hy), deficient in secA translocase, enzyme protein content is directly correlated with translocase content, decrease of translocase leads to accumulation of unprocessed levansucrase precursor and vice versa [Leloup 1999]; expression in Escherichia coli [Seibel 2006, Ortiz-Soto 2008]; insertion of Shine Dalgarno like sequences in the 5'-untranslated sacR region controlling the expression of sacB. Depending on the number of stabilizing sequences inserted and the position of these sequences with respect to the translation start codon, it is observed that the mRNA stability and the final protein production could be increased or decreased [Daguer 2005]; expression in Escherichia coli DH5alpha [Meng 2008]; recombinant expression in Escherichia coli strain BL21(DE3) [Porras-Dominguez 2015]
Purification in Bacillus subtilis: process optimization for large scale production [Euzenat 1998]; ion exchange chromatography [Ortiz-Soto 2008]; native enzyme partially from strain NRC33a [Esawy 2008]; recombinant enzyme from Escherichia coli strain BL21(DE3) by cation exchange chromatography [Porras-Dominguez 2015]
Renaturation in Bacillus subtilis: at 36-41°C, 0.1 mM EDTA, pH 7.0, unfolding of the enzyme, refolds at 20°C [Chambert 1990]
Application in Bacillus subtilis: synthesis (production of the artificial sweetener, lactosucrose) [Park 2005]; synthesis D-glucose acts as an inhibitor of the transfructosylation reaction, Candida cacaoi selectively removes glucose from the reaction medium, the decrease of glucose concentration by yeast in the medium by 16-19% results in the increased degree of levan polymerisation (by 6 to 9%) and efficiency of levan synthesis (by 9 to 11%) [Szwengiel 2007]; food industry (the enzyme is interesting in food and pharmaceutical industries for synthesis of diverse sucrose analogues, hetero-oligosaccharides (especially lactosucrose), and interesting fructosides from a wide range of substrates, i.e. monosaccharides, disaccharides, and aromatic and alkyl alcohols) [Li 2015a]
Names used in Bacillus subtilis: SacB [Porras-Dominguez 2015, Porras-Dominguez 2017, Ortiz-Soto 2019]; LevB1SacB (levansucrase-endolevanase fusion enzyme) [Porras-Dominguez 2017]
KM (mM) in Bacillus subtilis: 13.5 sucrose at 37°C [Euzenat 1998]
Specific activity (µmol/min/mg) in Bacillus subtilis: 195.6 purified enzyme [Euzenat 1998]

References:
[Chambert 1990] Chambert, R.; Petit-Glatron, M.F. Reversible thermal unfolding of Bacillus subtilis levansucrase is modulated by Fe3+ and Ca2+ (1990), FEBS Lett., 275, 61-64.
[Chambert 1974] Chambert, R.; Treboul, G.; Dedonder, R. Kinetic studies of levansucrase of Bacillus subtilis (1974), Eur. J. Biochem., 41, 285-300.
[Berthou 1974] Berthou, J.; Laurent, A.; Lebrun, E.; van Rapenbusch, R. Letter: Crystallography of Bacillus subtilis levansucrase (1974), J. Mol. Biol., 82, 111-113.
[Yamamoto 1985] Yamamoto, S.; Iizuka, M.; Tanaka, T.; Yamamoto, T. The mode of synthesis of levan by Bacillus subtilis levansucrase (1985), Agric. Biol. Chem., 49, 343-349.
[Fouet 1984] Fouet, A.; Arnaud, M.; Klier, A.; Rapoport, G. Characterization of the precursor form of the exocellular levansucrase from Bacillus subtilis (1984), Biochem. Biophys. Res. Commun., 119, 795-800.
[LeBrun 1980] LeBrun, E.; van Rapenbusch, R. The structure of Bacillus subtilis levansucrase at 3.8 A resolution (1980), J. Biol. Chem., 255, 12034-12036.
[Tanaka 1978] Tanaka, T.; Oi, S.; Iizuka, M.; Yamamoto, T. Levansucrase of Bacillus subtilis (1978), Agric. Biol. Chem., 42, 323-326.
[Tanaka 1979] Tanaka, T.; Oi, S.; Yamamoto, T. Synthesis of levan by levansucrase. Some factors affecting the rate of synthesis and degree of polymerization of levan (1979), J. Biochem., 85, 287-293.
[Mäntsälä 1982] Mäntsälä, P.; Puntala, M. Comparison of levansucrase from Bacillus subtilis and from Bacillus amyloliquefaciens (1982), FEMS Microbiol. Lett., 13, 395-399.
[Chambert 1991] Chambert, R.; Petit-Glatron, M.F. Polymerase and hydrolase activities of Bacillus subtilis levansucrase can be separately modulated by site-directed mutagenesis (1991), Biochem. J., 279, 35-41.
[Hettwer 1995] Hettwer, U.; Gross, M.; Rudolph, K. Purification and characterization of an extracellular levansucrase from Pseudomonas syringae pv. phaseolicola (1995), J. Bacteriol., 177, 2834-2839.
[Euzenat 1998] Euzenat, O.; Guibert, A.; Combes, D. Production and purification of Bacillus subtilis C4 levansucrase: kinetic characterization of the enzyme (1998), Ann. N. Y. Acad. Sci., 864, 288-294.
[Leloup 1999] Leloup, L.; Driessen, A.J.; Freudl, R.; Chambert, R.; Petit-Glatron, M.F. Differential dependence of levansucrase and alpha-amylase secretion on SecA (Div) during the exponential phase of growth of Bacillus subtilis (1999), J. Bacteriol., 181, 1820-1826.
[Park 2005] Park, N.H.; Choi, H.J.; Oh, D.K. Lactosucrose production by various microorganisms harboring levansucrase activity (2005), Biotechnol. Lett., 27, 495-497.
[Seibel 2006] Seibel, J.; Moraru, R.; Goetze, S.; Buchholz, K.; Naamnieh, S.; Pawlowski, A.; Hecht, H.J. Synthesis of sucrose analogues and the mechanism of action of Bacillus subtilis fructosyltransferase (levansucrase) (2006), Carbohydr. Res., 341, 2335-2349.
[Abdel-Fattah 2005] Abdel-Fattah, A.F.; Mahmoud, D.A.; Esawy, M.A. Production of levansucrase from Bacillus subtilis NRC 33a and enzymic synthesis of levan and Fructo-Oligosaccharides (2005), Curr. Microbiol., 51, 402-407.
[Daguer 2005] Daguer, J.P.; Chambert, R.; Petit-Glatron, M.F. Increasing the stability of sacB transcript improves levansucrase production in Bacillus subtilis (2005), Lett. Appl. Microbiol., 41, 221-226.
[van Hijum 2006] van Hijum, S.A.; Kralj, S.; Ozimek, L.K.; Dijkhuizen, L.; van Geel-Schutten, I.G. Structure-function relationships of glucansucrase and fructansucrase enzymes from lactic acid bacteria (2006), Microbiol. Mol. Biol. Rev., 70, 157-176.
[Meng 2008] Meng, G.; Fuetterer, K. Donor substrate recognition in the raffinose-bound E342A mutant of fructosyltransferase Bacillus subtilis levansucrase (2008), BMC Struct. Biol., 8, 16.
[Szwengiel 2007] Szwengiel, A.; Czarnecka, M.; Czarnecki, Z. Levan synthesis during associated action of levansucrase and Candida cacaoi DSM 2226 yeast (2007), Pol. J. Food Nutr. Sci., 57, 433-440.
[Ortiz-Soto 2008] Ortiz-Soto, M.E.; Rivera, M.; Rudino-Pinera, E.; Olvera, C.; Lopez-Munguia, A. Selected mutations in Bacillus subtilis levansucrase semi-conserved regions affecting its biochemical properties (2008), Protein Eng. Des. Sel., 21, 589-595.
[Ortiz-Soto 2009] Ortiz-Soto, M.; Rudino-Pinera, E.; Rodriguez-Alegria, M.; Munguia, A. Evaluation of cross-linked aggregates from purified Bacillus subtilis levansucrase mutants for transfructosylation reactions (2009), BMC Biotechnol., 9, 68-75.
[Esawy 2008] Esawy, M.; Mahmoud, D.; Fattah, A. Immobilisation of Bacillus subtilis NRC33a levansucrase and some studies on its properties (2008), Braz. J. Chem. Eng., 25, 237-246.
[Li 2015a] Li, W.; Yu, S.; Zhang, T.; Jiang, B.; Mu, W. Recent novel applications of levansucrases (2015), Appl. Microbiol. Biotechnol., 99, 6959-6969.
[Porras-Dominguez 2015] Porras-Dominguez, J.R.; Avila-Fernandez, A.; Miranda-Molina, A.; Rodriguez-Alegria, M.E.; Munguia, A.L. Bacillus subtilis 168 levansucrase (SacB) activity affects average levan molecular weight (2015), Carbohydr. Polym., 132, 338-344.
[Visnapuu 2015] Visnapuu, T.; Mardo, K.; Alamaee, T. Levansucrases of a Pseudomonas syringae pathovar as catalysts for the synthesis of potentially prebiotic oligo- and polysaccharides (2015), New Biotechnol., 32, 597-605.
[Porras-Dominguez 2017] Porras-Dominguez, J.R.; Rodriguez-Alegria, M.E.; Avila-Fernandez, A.; Montiel-Salgado, S.; Lopez-Munguia, A. Levan-type fructooligosaccharides synthesis by a levansucrase-endolevanase fusion enzyme (LevB1SacB) (2017), Carbohydr. Polym., 177, 40-48 .
[Ortiz-Soto 2019] Ortiz-Soto, M.E.; Porras-Dominguez, J.R.; Seibel, J.; Lopez-Munguia, A. A close look at the structural features and reaction conditions that modulate the synthesis of low and high molecular weight fructans by levansucrases (2019), Carbohydr. Polym., 219, 130-142 .
[Ruiz-Aceituno 2017] Ruiz-Aceituno, L.; Sanz, M.L.; de Las Rivas, B.; Munoz, R.; Kolida, S.; Jimeno, M.L.; Moreno, F.J. Enzymatic synthesis and structural characterization of theanderose through transfructosylation reaction catalyzed by levansucrase from Bacillus subtilis CECT 39 (2017), J. Agric. Food Chem., 65, 10505-10513 .
[Salama 2019] Salama, B.M.; Helmy, W.A.; Ragab, T.I.M.; Ali, M.M.; Taie, H.A.A.; Esawy, M.A. Characterization of a new efficient low molecular weight Bacillus subtilis NRC 16 levansucrase and its levan (2019), J. Basic Microbiol., 59, 1004-1015 .